Acetylornithine aminotransferase, chloroplastic/mitochondrial (WIN1, UniProt Q9M8M7)

Organism: Arabidopsis thaliana
EC: 2.6.1.11

Reactions catalysed
N-Acetyl-L-glutamate 5-semialdehyde + L-Glutamic acid => Oxoglutaric acid + N-Acetylornithine

Function
Involved in the biosynthesis of citrulline (By similarity). Essential gene that modulates defense response to pathogenic bacteria, conferring susceptibility and repressing salicylic acid (SA) accumulation.